Kinase: FER (FER tyrosine kinase)
Organism: Homo sapiens
Source: PhosphoSitePlus kinase-substrate dataset
Notation: residue and position, then seven residues on each side, with modifiable residues in lower case

Substrates (12):
- AR (androgen receptor): Y225 PtsSKDNyLGGTSTI in Androgen_recep (in vivo and in vitro)
- DPYSL2 (dihydropyrimidinase like 2): Y499 rGVPRGLyDGPVCEV (in vitro); Y479 kPFPDFVyKRIKARS (in vivo and in vitro)
- EZR (ezrin): Y478 PPPPPPVyEPVsyHV (in vivo); Y354 LMLRLQDyEEktKKA in ERM_helical (in vivo); Y146 kEVHksGyLSsERLI in FERM_M (in vivo)
- FER (FER tyrosine kinase): Y402 EPPPVVNyEEDARsV (in vivo); Y615 EAkILkQyDHPNIVK in PK_Tyr_Ser-Thr (in vivo); Y714 RQEDGGVyssSGLkQ in PK_Tyr_Ser-Thr (in vivo)
- GAB1 (GRB2 associated binding protein 1): Y627 KGDKQVEyLDLDLDs (in vivo)
- IRS4 (insulin receptor substrate 4): Y921 EADSSsDyVNMDFTk (in vivo); Y828 GQNDNsEyVPMLPGk (in vivo); Y847 GLDkEVSyNWDPKDA (in vivo); Y656 SGGRFRLyFCVDrGA (in vivo); Y779 DNDsEsDyMFMAPGA (in vivo)
- JUP (junction plakoglobin): Y550 AAGtQQPytDGVRME (in vitro)
- MAPK1 (mitogen-activated protein kinase 1): Y187 HtGFLtEyVAtRWyr in Pkinase (in vivo and in vitro)
- MET (MET proto-oncogene, receptor tyrosine kinase): Y1349 stFIGEHyVHVNAty (in vivo)
- NSF (N-ethylmaleimide sensitive factor, vesicle fusing ATPase): Y83 QEIEVSLyTFDKAKQ in CDC48_N (in vitro)
- PRKCD (protein kinase C delta): Y374 ELkGRGEyFAIKALK in Pkinase (in vivo and in vitro)
- STAT3 (signal transducer and activator of transcription 3): Y705 DPGsAAPyLktKFIC (in vivo and in vitro, mouse kinase); Y705 DPGsAAPyLktKFIC (in vivo)
